Slc39a4 (MGI:MGI:1919277)
GO-CAM causal activity model. Organism: Mus musculus.

Annotated activities:
- Slc39a4 acts causally upstream of or within intracellular zinc ion homeostasis [PMID 14612438]
- Slc39a4 acts causally upstream of or within cellular response to zinc ion starvation [PMID 15358787]
- Slc39a4 acts causally upstream of or within zinc ion transport [PMID 14612438]
- Slc39a4 has zinc ion transmembrane transporter activity [PMID 14612438]
Other statements:
- Slc39a4 (located in apical plasma membrane (part of enterocyte)) [PMID 15358787]
- Slc39a4 (located in apical plasma membrane (part of enterocyte; part of small intestine)) [PMID 12801924]
- Slc39a4 (located in cytoplasmic vesicle) [PMID 14612438]
- Slc39a4 (located in endosome) [PMID 14612438]
- Slc39a4 (located in plasma membrane) [PMID 14612438]